TCEANC: pathway-derived functional interactions
Reactome functional interaction network. Organism: Homo sapiens.

- TCEANC is acted on by [expression control] USF1.